Regulon: Cg0646 regulon
Species: Corynebacterium glutamicum ATCC 13032
Database: RegPrecise 3
Regulator family: IclR
Regulator locus tag: cg0646
Regulog: Cg0646 - Corynebacteriaceae
Regulator type: Transcription factor
Size: 8 genes in 1 operons
Method: comparative genomics reconstruction; positions are relative to the first gene's start codon

Regulated operons:
- cytP-ppsB-ppsA-fabG2-fdxB-thcD-cg0638-betB. Site: GATTCCACTGAGTGGAATC at -150 (score 6.9). Genes: cytP (cg0645): putative cytochrome P450 hydroxylase; ppsB (cg0644): Putative phosphoenolpyruvate synthase/pyruvate phosphate dikinase, N-terminal domain; ppsA (cg0642): Putative phosphoenolpyruvate synthase/pyruvate phosphate dikinase, C-terminal domain; fabG2 (cg0641): putative 3-oxoacyl -[acyl-carrier protein] reductase; fdxB (cg0640): Ferredoxin, 2Fe-2S; thcD (cg0639): putative rubredoxin reductase; cg0638: hypothetical protein; betB (cg0637): putative betaine aldehyde dehydrogenase (BADH) oxidoreductase.
